Candidate Homo sapiens genes, from OCR of the figure and alias matching: CD36

Caption: Schematic overview of the key players in ISP-mediated control of female insect reproductive physiology. Solid lines represent a consensus, a process that has been demonstrated in several insect orders. [It needs to be emphasized that the role of ISP in honeybee reproduction strongly deviates from the consensus. Therefore, information from the honeybee is not taken into account in this overview.] Dashed lines represent processes that have only been demonstrated in a limited number of insect species or orders, or that may possibly act more indirectly than suggested on the figure. These lines go accompanied by a remark, indicated by a superscript character. Nutrient-related (signaling) pathways (red arrows): Upon digestion of food in the midgut, nutrients are absorbed by the midgut cells and subsequently released into the hemolymph. They are either directly used by the tissues as a source of metabolic energy or as a substrate in anabolic reactions, or they are stored in fat body cells. The fat body's nutritional stores may then be mobilized for the production of vitellogenins, energetic substrates and other metabolic products that serve the process of oogenesis within the ovary. The TOR signaling pathway constitutes a conserved cellular nutrient (amino acid)-sensing system (Hietakangas and Cohen, ) and is therefore indispensable in the control of vitellogenin synthesis in the fat body. (a) Glucose availability stimulates the in vivo release of bombyxin from the silkworm brain, although a direct effect on the brain has so far not been proven (Masumura et al., ). Although the isolated fruit fly brain does not seem to release ILPs in response to glucose in vitro (Geminard et al., ), it is worth noting that some electrical properties of ILP producing brain cells appear to be affected by the glucose (Fridell et al., ; Kreneisz et al., ). (b) A hitherto unknown humoral factor that stimulates ILP release from the fruit fly brain is released from the fat body via a TOR-mediated response to the presence of amino acids (Colombani et al., ; Geminard et al., ). (c) Similarly, the cytokine-like factor Unpaired 2 is produced in the fat body in response to dietary fats and sugar. Remarkably, Unpaired 2 also appears to induce the release of ILP from the fruit fly brain. Although Unpaired 2 has so far not been demonstrated in the fruit fly hemolymph circulation in vivo, the authors of the corresponding report suggested that this protein may act as a humoral factor (Rajan and Perrimon, ). Lipophilic hormone signaling (green arrows): Ecdysteroids are in adult insects mainly synthesized by the gonads. In females they fulfill auto- and paracrine roles in ovary and oocyte development. In addition, ecdysteroid conjugates are stored in the eggs as an embryonic source of these lipophilic hormones. Juvenile hormone is produced by the CA. It stimulates vitellogenin production by the fat body, as well as vitellogenin sequestration by the developing oocytes. (d) In dipteran species, an endocrine function for the ecdysteroids in the regulation of vitellogenin synthesis has been demonstrated (Huybrechts and De Loof, ). An endocrine role seems to be attributed to ecdysteroids in B. mori too, since in this insect they are capable of stimulating ILP synthesis in the fat body (Okamoto et al., , ). Remarkably, the decline of ecdysteroids appears to be crucial for termination of vitellogenesis in both A. aegypti and B. mori, indicating that the outcome of ecdysteroid action in reproductive physiology is stage-dependent and species-specific (Dhadialla et al., ; Swevers and Iatrou, ; Bryant and Raikhel, ). (e) In the beetle T. castaneum a stimulatory effect of JH on expression of some ILP genes in brain and fat body was shown (Sheng et al., ). ILP signaling (blue arrows): A stimulatory role of insulin signaling on JH biosynthesis has been shown in several insect orders, (f) although it is not clear whether ILPs are directly delivered to the CA by projections of the CC or whether they are received from the circulating hemolymph (Tu et al., ; Belgacem and Martin, ). (g) A stimulatory effect of ILPs on ovarian ecdysteroidogenesis has so far only been demonstrated in dipteran species (Tu et al., ; Brown et al., ; Wen et al., ). (h) Direct ILP-mediated positive control of oogenesis has hitherto only been shown in D. melanogaster (Drummond-Barbosa and Spradling, ; LaFever and Drummond-Barbosa, ; Richard et al., ) and T. castaneum (Parthasarathy and Palli, ). (i) Similarly, direct ILP-mediated stimulation of vitellogenesis has so far only been observed in Diptera (Roy et al., ; Gulia-Nuss et al., ) and in T. castaneum (Parthasarathy and Palli, ; Sheng et al., ). (j) In some insect species, ILP synthesis also occurs in the fat body (Badisco et al., ; Okamoto et al., ). In the desert locust, S. gregaria, the expression levels in this tissue are temporally regulated during the reproductive cycle (Badisco et al., ). It is therefore possible that ILP produced by the fat body also acts, at least in this insect species, as a paracrine messenger that signals information about the nutritional status within this tissue and stimulates vitellogenin production (Badisco et al., ). Abbreviations: CA, corpora allata; CC, corpora cardiaca; ILP, insulin-like peptide; JH, juvenile hormone; TOR, target of rapamycin.
Paper: Eat to reproduce: a key role for the insulin signaling pathway in adult insects. Liesbeth Badisco, et al. Front Physiol. 2013;4:202. PMC3735985, F2
Pathway figure: Schematic overview of the key players in ISP-mediated control of female insect reproductive physiology
